A KEGG ortholog group

## Reactions catalysed
- p-Coumaroyl quinic acid + [Reduced NADPH---hemoprotein reductase] + Oxygen <=> Chlorogenate + [Oxidized NADPH---hemoprotein reductase] + H2O (R04342)
- 4-Coumaroylshikimate + [Reduced NADPH---hemoprotein reductase] + Oxygen <=> 5-O-Caffeoylshikimic acid + [Oxidized NADPH---hemoprotein reductase] + H2O (R06582)

## Pathways
- Phenylpropanoid biosynthesis (map00940)
- Flavonoid biosynthesis (map00941)
- Stilbenoid, diarylheptanoid and gingerol biosynthesis (map00945)
- Metabolic pathways (map01100)
- Biosynthesis of secondary metabolites (map01110)

## Modules
- Monolignol biosynthesis, phenylalanine/tyrosine => monolignol (M00039)

## Functional classification
- KEGG Orthology (KO) > Brite Hierarchies > Protein families: metabolism > Cytochrome P450
- Enzymes > 1. Oxidoreductases > 1.14  Acting on paired donors, with incorporation or reduction of molecular oxygen > 1.14.14  With reduced flavin or flavoprotein as one donor, and incorporation of one atom of oxygen into the other donor > 1.14.14.96  this ortholog
- Cytochrome P450 > Cytochrome P450, plant type > CYP98 family

Name of this ortholog: 5-O-(4-coumaroyl)-D-quinate 3'-monooxygenase
KEGG ortholog K09754
Symbol: CYP98A, C3'H
EC: 1.14.14.96

## Genes in model organisms
- Arabidopsis thaliana (thale cress): CYP98A3
- Oryza sativa japonica (Japanese rice): 4339188

## Cross-references
- GO: 0047083

## References
- Bak S et al. Cloning of three A-type cytochromes P450, CYP71E1, CYP98, and CYP99 from Sorghum bicolor (L.) Moench by a PCR approach and identification by expression in Escherichia coli of CYP71E1 as a multifunctional cytochrome P450 in the biosynthesis of the cyanogenic glucoside dhurrin. Plant Mol Biol 36:393-405 (1998) PMID:9484480 [CYP98A1]
- Morant M et al. Catalytic activity, duplication and evolution of the CYP98 cytochrome P450 family in wheat. Plant Mol Biol 63:1-19 (2007) PMID:17160453 [CYP98A11]
- Gang DR et al. Differential production of meta hydroxylated phenylpropanoids in sweet basil peltate glandular trichomes and leaves is controlled by the activities of specific acyltransferases and hydroxylases. Plant Physiol 130:1536-44 (2002) PMID:12428018 [CYP98A13]
- Costa MA et al. An in silico assessment of gene function and organization of the phenylpropanoid pathway metabolic networks in Arabidopsis thaliana and limitations thereof. Phytochemistry 64:1097-112 (2003) doi:10.1016/S0031-9422(03)00517-X
